Reaction: H2O + 1,2,3-Tribromopropane <-> Br- + 2,3-Dibromopropan-1-ol (SABIO-RK)

Rhodococcus rhodochrous: haloalkane dehalogenase (EC 3.8.1.5), dhaA (P0A3G2). Source: Steady-state and pre-steady-state kinetic analysis of halopropane conversion by a rhodococcus haloalkane dehalogenase (PMID 12834356).
  1,2,3-Tribromopropane + H2O => 2,3-Dibromopropan-1-ol + Br-; recombinant; pH 9.4, 30 °C; kcat 3.6 s^-1, kcat/Km(1,2,3-Tribromopropane) 1.2e+04 M^-1 s^-1, Km(1,2,3-Tribromopropane) 0.0003 M